AMP biosynthesis via salvage pathway in Thermotoga maritima (strain ATCC 43589 / DSM 3109 / JCM 10099 / NBRC 100826 / MSB8)

Class: Purine metabolism

Sub-pathway: AMP from ADP
Step 1 of 1: Adenylate kinase, gene adk (TM_1479), UniProt Q9X1I8, EC 2.7.4.3
  AMP + ATP = 2 ADP [RHEA:12973]
  Location: Cytoplasm
  Function: Catalyzes the reversible transfer of the terminal phosphate group between ATP and AMP. Plays an important role in cellular energy homeostasis and in adenine nucleotide metabolism.
  Evidence for the pathway: by sequence model

Sub-pathway: AMP from adenine
Step 1 of 1: Adenine phosphoribosyltransferase, gene apt (TM_1384), UniProt Q9X1A4, EC 2.4.2.7
  AMP + diphosphate = 5-phospho-alpha-D-ribose 1-diphosphate + adenine [RHEA:16609]
  Location: Cytoplasm
  Evidence for the pathway: by sequence model
